Organism: Bradyrhizobium japonicum

Member: Indoleacetamide hydrolase, gene bam, UniProt P19922, EC 3.5.1.-
  Function: Hydrolyzes indole-3-acetamide (IAM) into indole-3-acetic acid (IAA).

Pathway: auxin biosynthesis (plant hormone metabolism) in Bradyrhizobium japonicum.
